# ATP-dependent RNA helicase DDX49/DBP8
KEGG ortholog K14778
Symbol: DDX49, DBP8
EC: 5.6.2.7

Functional classification:
  KEGG Orthology (KO) > Brite Hierarchies > Protein families: genetic information processing > Ribosome biogenesis
  Enzymes > 5. Isomerases > 5.6  Isomerases altering macromolecular conformation > 5.6.2  Enzymes altering nucleic acid conformation > 5.6.2.7  DEAD-box RNA helicase
  Ribosome biogenesis > Eukaryotic type > 90S particles > Helicases

Genes in model organisms:
  Homo sapiens (human): DDX49
  Mus musculus (house mouse): Ddx49
  Drosophila melanogaster (fruit fly): Dbp45A
  Caenorhabditis elegans (nematode): H20J04.4
  Saccharomyces cerevisiae (budding yeast): DBP8
  Arabidopsis thaliana (thale cress): RH36
  Rattus norvegicus (rat): Ddx49
  Danio rerio (zebrafish): ddx49
  Schizosaccharomyces pombe (fission yeast): dbp8
  Oryza sativa japonica (Japanese rice): OsJ_25257

Cross-references:
  COG: COG0513
  GO: 0003724

References:
  Granneman S et al. The nucleolar protein Esf2 interacts directly with the DExD/H box RNA helicase, Dbp8, to stimulate ATP hydrolysis. Nucleic Acids Res 34:3189-99 (2006) PMID:16772403
